Type: protein
Organism: Homo sapiens

Targets:
- [this protein] down-regulates the activity of LRP6 (indirect). PMID 21375506
- [this protein] down-regulates CTNNB1 by transcriptional regulation (indirect). PMID 24827625

Regulator: MEST
Identifier: Q5EB52
Protein name: Mesoderm-specific transcript homolog protein